RG7800
Mus musculus, Comparative Toxicogenomics Database, MeSH C000708227

Effects on cell and tissue processes:
- RG7800 affects RNA splicing, in Blood (PMID 30519476)
- RG7800 affects RNA splicing, in Brain (PMID 30519476)
- RG7800 affects RNA splicing, in Muscles (PMID 30519476)
- RG7800 affects RNA splicing, in Spinal Cord (PMID 30519476)
- RG7800 affects RNA splicing, in Skin (PMID 30519476)
- RG7800 affects RNA splicing, in Pancreas (PMID 30519476)
- RG7800 affects RNA splicing, in Heart (PMID 30519476)
